A KEGG ortholog group

Pathways
- Autophagy - yeast (map04138)
- Endocytosis (map04144)

Diseases
- Neutropenic disorders (H00100)

Functional classification
- KEGG Orthology (KO) > Brite Hierarchies > Protein families: genetic information processing > Membrane trafficking
- Membrane trafficking > Endocytosis > Rab GTPases and associated proteins > Rab associated proteins

The ortholog described above: vacuolar protein sorting-associated protein 45
KEGG ortholog K12479
Symbol: VPS45

Genes in model organisms
- Homo sapiens (human): VPS45
- Mus musculus (house mouse): Vps45
- Drosophila melanogaster (fruit fly): Vps45
- Caenorhabditis elegans (nematode): vps-45
- Saccharomyces cerevisiae (budding yeast): VPS45
- Arabidopsis thaliana (thale cress): VPS45
- Rattus norvegicus (rat): Vps45
- Danio rerio (zebrafish): vps45
- Schizosaccharomyces pombe (fission yeast): vps45
- Oryza sativa japonica (Japanese rice): 4329228

References
- Nielsen E et al. Rabenosyn-5, a novel Rab5 effector, is complexed with hVPS45 and recruited to endosomes through a FYVE finger domain. J Cell Biol 151:601-12 (2000) doi:10.1083/jcb.151.3.601
